L-valine biosynthesis in Rippkaea orientalis (strain PCC 8801 / RF-1) (Cyanothece sp. (strain PCC 8801))

Class: Amino-acid biosynthesis

Sub-pathway: L-valine from pyruvate
Step 2 of 4: Ketol-acid reductoisomerase (NADP(+)), gene ilvC (PCC8801_0991), UniProt B7K0S6, EC 1.1.1.86
  (2R)-2,3-dihydroxy-3-methylbutanoate + NADP(+) = (2S)-2-acetolactate + NADPH + H(+) [RHEA:22068]
  (2R,3R)-2,3-dihydroxy-3-methylpentanoate + NADP(+) = (S)-2-ethyl-2-hydroxy-3-oxobutanoate + NADPH + H(+) [RHEA:13493]
  Cofactors: Mg(2+)
  Function: Involved in the biosynthesis of branched-chain amino acids (BCAA). Catalyzes an alkyl-migration followed by a ketol-acid reduction of (S)-2-acetolactate (S2AL) to yield (R)-2,3-dihydroxy-isovalerate. In the isomerase reaction, S2AL is rearranged via a Mg-dependent methyl migration to produce 3-hydroxy-3-methyl-2-ketobutyrate (HMKB). In the reductase reaction, this 2-ketoacid undergoes a metal-dependent reduction by NADPH to yield (R)-2,3-dihydroxy-isovalerate.
  Evidence for the pathway: by sequence model
Step 3 of 4: Dihydroxy-acid dehydratase, gene ilvD (PCC8801_3121), UniProt B7JXB4, EC 4.2.1.9
  (2R)-2,3-dihydroxy-3-methylbutanoate => 3-methyl-2-oxobutanoate + H2O [RHEA:24809]
  (2R,3R)-2,3-dihydroxy-3-methylpentanoate => (S)-3-methyl-2-oxopentanoate + H2O [RHEA:27694]
  Cofactors: [2Fe-2S] cluster, Mg(2+)
  Evidence for the pathway: by sequence model
